MNXR199912: reaction in the MetaNetX namespace

Reaction: diphosphate + a (2E)-unsaturated fatty acyl-adenylate = a (2E)-unsaturated fatty acid + ATP
Not balanced or not checked.
Compounds:
- diphosphate (MNXM11; chebi:33019), HO7P2, charge -3, SMILES [H]OP(=O)([O-])OP(=O)([O-])[O-]
- a (2E)-unsaturated fatty acyl-adenylate (MNXM1562609; metacycM:2E-Unsaturated-Fatty-Acyl-Adenylate), C13H14N5O8P*, charge -1, SMILES [*]/C=C/C(=O)OP(=O)([O-])OC[C@H]1O[C@@H](N2C=NC3=C(N)N=CN=C32)[C@H](O)[C@@H]1O
- a (2E)-unsaturated fatty acid (MNXM1562758; metacycM:CPD-24906), C3H2O2*, charge -1, SMILES [*]/C=C/C(=O)[O-]
- ATP (MNXM3; chebi:30616), C10H12N5O13P3, charge -4, SMILES NC1=NC=NC2=C1N=CN2[C@@H]1O[C@H](COP(=O)([O-])OP(=O)([O-])OP(=O)([O-])[O-])[C@@H](O)[C@H]1O

The same reaction in each source database:
- MetaCyc RXN-23243: a (2E)-unsaturated fatty acid + ATP + H+ => a (2E)-unsaturated fatty acyl-adenylate + diphosphate
